GLUD2 (Homo sapiens): relations recorded in Recon X
The pairs below are inferred automatically from reactions and complexes. Any citations are for those, not for the pair itself.

GLUD2 catalyses a step that follows the step catalysed by ABAT [PMID 3368458, 7721088, 10407778, 12324473, 15304357]; ACO1 [PMID 3368458, 8087205, 12324473]; ACO2 [PMID 3368458, 8087205, 12324473]; ACSS1 [PMID 1286669, 2211729, 3368458, 12324473]; ACSS2 [PMID 1286669, 2211729, 3368458, 12324473]; ALDH4A1 [PMID 454616, 2088925, 3368458, 8621661, 9700195, 12324473 and 1 more]; AMT [PMID 3368458, 12324473, 15355973]; ASRGL1 [PMID 3368458, 11984834, 12324473]; BCAT2 [PMID 3368458, 6933702, 9165094, 12324473]; COASY [PMID 175068, 2893372, 3368458, 3886433, 4347313, 7248316 and 2 more]; DLD [PMID 3368458, 12324473, 15355973]; FASN [PMID 3368458, 4424886, 4441366, 5099217, 8329439, 10585886 and 4 more]; GCSH [PMID 3368458, 12324473, 15355973]; GLDC [PMID 3368458, 12324473, 15355973]; GOT2 [PMID 429360, 754189, 1973834, 3346220, 3368458, 4052435 and 8 more]; HIBCH [PMID 3368458, 3888072, 12324473]; IDH1 [PMID 3368458, 9866202, 12324473, 16489927]; IDH2 [PMID 429360, 3368458, 8187868, 9866202, 11278619, 11903050 and 9 more]; IDH3A [PMID 429360, 3368458, 4336621, 8207021, 10601238, 11903050 and 8 more]; IDH3B [PMID 429360, 3368458, 4336621, 8207021, 10601238, 11903050 and 8 more]; IDH3G [PMID 429360, 3368458, 4336621, 8207021, 10601238, 11903050 and 8 more]; MAN1C1 [PMID 319948, 894284, 3003502, 3368458, 4436326, 5114531 and 1 more]; OAT [PMID 429360, 1737786, 3368458, 6819292, 9514741, 11903050 and 2 more]; SLC25A11 [PMID 3368458, 12324473, 14598172]; SLC25A12 [PMID 3368458, 12324473, 14598172].
GLUD2 catalyses a step that follows the step catalysed by SLC25A13 [PMID 3368458, 12324473, 14598172]; SLC25A18 [PMID 3368458, 12324473, 14598172]; SLC25A21 [PMID 3368458, 11083877, 12324473]; SLC25A22 [PMID 3368458, 12324473, 14598172]; TAT [PMID 1973834, 3368458, 12324473].
GLUD2 catalyses a step that precedes the step catalysed by ABAT [PMID 3368458, 7721088, 10407778, 12324473, 15304357]; ABCD1 [PMID 3368458, 12324473, 14598172]; ACO1 [PMID 3368458, 8087205, 12324473]; ACO2 [PMID 3368458, 8087205, 12324473]; ACSS1 [PMID 1286669, 2211729, 3368458, 12324473]; ACSS2 [PMID 1286669, 2211729, 3368458, 12324473]; ALDH18A1 [PMID 429360, 3368458, 8207021, 10037775, 11092761, 11903050 and 2 more]; ALDH4A1 [PMID 454616, 2088925, 3368458, 12324473, 15663181]; BCAT2 [PMID 3368458, 6933702, 9165094, 12324473]; COASY [PMID 175068, 2893372, 3368458, 3886433, 4347313, 7248316 and 2 more]; CPS1 [PMID 3368458, 10347186, 12324473, 12853138]; DLD [PMID 1542694, 3368458, 12324473]; DLST [PMID 1542694, 3368458, 12324473]; FASN [PMID 3368458, 4424886, 4441366, 5099217, 8329439, 10585886 and 4 more]; FPGS [PMID 429360, 1409616, 3368458, 8662720, 10777604, 11903050 and 2 more]; GOT2 [PMID 429360, 754189, 1973834, 3346220, 3368458, 4052435 and 8 more]; HIBCH [PMID 3368458, 3888072, 12324473]; IDH1 [PMID 3368458, 9866202, 12324473, 16489927]; IDH2 [PMID 3368458, 8187868, 9866202, 12234803, 12324473, 16489927]; NAGS [PMID 429360, 3368458, 11903050, 12054821, 12324473, 12459178 and 1 more]; OAT [PMID 429360, 1737786, 3368458, 6819292, 9514741, 11903050 and 2 more]; OGDH [PMID 1542694, 3368458, 12324473]; PDHX [PMID 1542694, 3368458, 12324473]; SLC25A11 [PMID 3368458, 12324473, 14598172]; SLC25A12 [PMID 3368458, 12324473, 14598172].
GLUD2 catalyses a step that precedes the step catalysed by SLC25A13 [PMID 3368458, 12324473, 14598172]; SLC25A18 [PMID 3368458, 12324473, 14598172]; SLC25A21 [PMID 3368458, 11083877, 12324473]; SLC25A22 [PMID 3368458, 12324473, 14598172]; TAT [PMID 1973834, 3368458, 12324473].
GLUD2 controls consumption of 2-oxoglutarate(2-) [PMID 429360, 3368458, 8207021, 11903050, 12054821, 12324473]; L-glutamate(1-) [PMID 3368458, 12324473]; ammonium [PMID 429360, 3368458, 8207021, 11903050, 12054821, 12324473].
GLUD2 controls production of 2-oxoglutarate(2-) [PMID 3368458, 12324473]; L-glutamate(1-) [PMID 429360, 3368458, 8207021, 11903050, 12054821, 12324473]; ammonium [PMID 3368458, 12324473].